Compound: 3-Chlorocatechol
KEGG compound C05618

Properties
- Formula: C6H5ClO2
- Exact mass: 143.9978
- Mol weight: 144.55

Reactions
- 3-Chlorocatechol + Oxygen <=> 2-Chloro-cis,cis-muconate (R06839, EC 1.13.11.-)
- 3-Chloro-cis-1,2-dihydroxycyclohexa-3,5-diene + NAD+ <=> 3-Chlorocatechol + NADH + H+ (R06857, EC 1.3.1.119)
- 3-Chlorocatechol + Oxygen <=> 3-Chloro-2-hydroxymuconic semialdehyde (R07827, EC 1.13.11.39)

Pathways
- Chlorocyclohexane and chlorobenzene degradation (map00361)
- Microbial metabolism in diverse environments (map01120)
- Degradation of aromatic compounds (map01220)

Cross-references
- CAS: 4018-65-9
- PubChem: 7936
- PDB-CCD: 3CE[PDBj]
- NIKKAJI: J254.943C
